Dyschondroplasias
Organism: Homo sapiens
Source: DisGeNet, disease

Members (18):
ADAMTSL2, BCL2, COL11A1, COL2A1, COL9A1, DLL3, FLNA, FLT1, GLB1, HSPG2, IDH1, IDH2, KDR, PTH1R, SOST, TRAPPC2, TRPV4, VEGFA